MNXR122673: RXN-9171.c

Reaction: 2-hydroxy-2-(2-methylidenecyclopropyl)butanedioic acid + CoA = acetyl-CoA + H(+) + 2-oxohexa-4,5-cyclopropyl-5-enoate + H2O
Mass and charge balanced.
EC numbers: 2.3.-.-; 2.3.3

The same reaction in each source database:
- MetaCyc RXN-9171: 2-oxohexa-4,5-cyclopropyl-5-enoate + acetyl-CoA + H2O => H+ + 3-hydroxy-3-carboxy-4,5-cyclopropylhex-5-enoate + coenzyme A
- ModelSEED rxn25415 (RXN-9171.c): H2O + Acetyl-CoA + 2-(2-methylidenecyclopropyl)-2-oxoacetate = CoA + H+ + 2-hydroxy-2-(2-methylidenecyclopropyl)butanedioic acid
